Genome-scale metabolic model of Staphylococcus epidermidis ATCC 12228 (BioModels MODEL2012220002): sep00785
Organism: Staphylococcus epidermidis ATCC 12228
2 reactions and 2 genes.

1. Octanoate non-lipoylated apo domain ligase (OCTNLL)
   ATP + H+ + Octanoate (n-C8:0) => AMP + Octanoate (protein bound) + Diphosphate  (cytosol)
   Genes: NP_764283.1
   MetaNetX MNXR102155, MNXR83516

2. Lipoate synthase (LIPOS)
   [4Fe-4S] iron-sulfur cluster + 2 S-Adenosyl-L-methionine + H+ + NAD+ + Octanoate (protein bound) => [2Fe-2S] iron-sulfur cluster + 2 5'-Deoxyadenosine + 2 Fe2+ + Lipoate (protein bound) + 2 L-Methionine + NADH  (cytosol)
   Genes: NP_764172.1
   MetaNetX MNXR101090, MNXR83200

Genes: NP_764172.1, NP_764283.1